Organism: Homo sapiens
Source: CollecTRI2
Regulator class: candidate transcription cofactor
Content: signed links from curated resources and from text mining of abstracts (ExTRI2); counts in brackets are statements of an increase or a decrease

Activated targets (3):
- ESR1 (estrogen receptor 1): ExTRI2 (3 up, 0 down); PMID 18521086
- FASTKD2 (FASTK mitochondrial RNA regulator 2): ExTRI2; PMID 21444724, 25409762
- IGKV4-1 (immunoglobulin kappa variable 4-1): ExTRI2; PMID 19863457

Repressed targets (8):
- CCNA2 (cyclin A2): ExTRI2; PMID 11810239
- EIF2AK4 (eukaryotic translation initiation factor 2 alpha kinase 4): ExTRI2; PMID 37887389
- HIF1A (hypoxia inducible factor 1 subunit alpha): ExTRI2 (0 up, 3 down); PMID 24386901
- IRF2BP2 (interferon regulatory factor 2 binding protein 2): ExTRI2; PMID 21444724
- LGALS4 (galectin 4): ExTRI2; PMID 11713274
- PLAUR (plasminogen activator, urokinase receptor): ExTRI2 (0 up, 2 down); PMID 12244126, 15381392
- SERPINE1 (serpin family E member 1): ExTRI2; PMID 24386901
- VEGFA (vascular endothelial growth factor A): ExTRI2 (1 up, 1 down); PMID 29970081, 24386901

Targets with no sign in the literature, given a negative sign by the database's default rules (2):
- ITGB3 (integrin subunit beta 3): ExTRI2; PMID 7593198, 9065427
- CDK7 (cyclin dependent kinase 7): ExTRI2; PMID 37887389

Regulator: ITGB3BP (integrin subunit beta 3 binding protein)
